Pentose Phosphate Pathway in Escherichia coli S88
Subsystem of iECS88_1305, a genome-scale metabolic model of Escherichia coli S88. It holds 12 reactions and 14 genes.

- D-Glucose 6-phosphate + NADP+ <=> 6-phospho-D-glucono-1,5-lactone + H+ + NADPH in the cytosol. Glucose 6-phosphate dehydrogenase (EC 1.1.1.363, 1.1.1.49), encoded by zwf. Rhea 15842, 15843; KEGG R00835; MetaNetX MNXR99907.
- 6-phospho-D-glucono-1,5-lactone + H2O => 6-Phospho-D-gluconate + H+ in the cytosol. 6-phosphogluconolactonase (EC 3.1.1.31), encoded by pgl. Rhea 12559, 12556; KEGG R02035; MetaNetX MNXR102539.
- 6-Phospho-D-gluconate => 2-Dehydro-3-deoxy-D-gluconate 6-phosphate + H2O in the cytosol. 6-phosphogluconate dehydratase (EC 4.2.1.12), encoded by edd. Rhea 17280, 17278; KEGG R02036; MetaNetX MNXR97898.
- 2-Dehydro-3-deoxy-D-gluconate 6-phosphate => Glyceraldehyde 3-phosphate + Pyruvate in the cytosol. 2-dehydro-3-deoxy-phosphogluconate aldolase (EC 4.1.2.14, 4.1.2.55), encoded by eda. Rhea 17092, 17091; KEGG R05605; MetaNetX MNXR97897.
- Glyceraldehyde 3-phosphate + Sedoheptulose 7-phosphate <=> D-Erythrose 4-phosphate + D-Fructose 6-phosphate in the cytosol. Transaldolase (EC 2.2.1.2), encoded by talA or talB. Rhea 17056, 17055; KEGG R01827; MetaNetX MNXR104715.
- Sedoheptulose 1,7-bisphosphate <=> Dihydroxyacetone phosphate + D-Erythrose 4-phosphate in the cytosol. Sedoheptulose 1,7-bisphosphate D-glyceraldehyde-3-phosphate-lyase (EC 4.1.2.13), encoded by fbaA. Rhea 30167, 30170; KEGG R01829; MetaNetX MNXR99461.
- D-Erythrose 4-phosphate + D-Xylulose 5-phosphate <=> D-Fructose 6-phosphate + Glyceraldehyde 3-phosphate in the cytosol. Transketolase (EC 2.2.1.1), encoded by tktB. Rhea 27627, 27628; KEGG R01830; MetaNetX MNXR104869.
- Alpha-D-Ribose 5-phosphate + D-Xylulose 5-phosphate <=> Glyceraldehyde 3-phosphate + Sedoheptulose 7-phosphate in the cytosol. Transketolase (EC 2.2.1.1), encoded by tktB. MetaNetX MNXR104868.
- ATP + Sedoheptulose 7-phosphate => ADP + H+ + Sedoheptulose 1,7-bisphosphate in the cytosol. Phosphofructokinase (s7p) (EC 2.7.1.11), encoded by pfkA. Rhea 31445, 31446; KEGG R01843; MetaNetX MNXR102510.
- 6-Phospho-D-gluconate + NADP+ => CO2 + NADPH + D-Ribulose 5-phosphate in the cytosol. Phosphogluconate dehydrogenase (EC 1.1.1.44, 1.1.1.351), encoded by gnd. Rhea 10116, 10117; KEGG R01528; MetaNetX MNXR100389.
- D-Ribulose 5-phosphate <=> D-Xylulose 5-phosphate in the cytosol. Ribulose 5-phosphate 3-epimerase (EC 5.1.3.1), encoded by sgcE or rpe. Rhea 13677, 13680; KEGG R01529; MetaNetX MNXR104083.
- Alpha-D-Ribose 5-phosphate <=> D-Ribulose 5-phosphate in the cytosol. Ribose-5-phosphate isomerase (EC 5.3.1.6), encoded by rpiA or rpiB. MetaNetX MNXR104084.